Automatic matches of the figure's words to Homo sapiens gene names (unchecked): MATN1, PTDSS1, LPA, SLC25A1, PSD, PISD, FBXL15, OR2A1, OR2A12, OR2A14, OR2A2, OR2A25, OR2A4, OR2A42, OR2A5, OR2A7, OR2AE1, OR2AG1, OR2AG2, OR2AJ1, OR2AK2, OR2AP1, OR2AT4, OR2B11, OR2B2, OR2B3, OR2B6, OR2C1, OR2C3, OR2D2, OR2D3, OR2F1, OR2F2, OR2G2, OR2G3, OR2G6, OR2H1, OR2H2, OR2J1, OR2J2, OR2J3, OR2K2, OR2L13, OR2L2, OR2L3, OR2L5, OR2L8, OR2M2, OR2M3, OR2M4, OR2M5, OR2M7, OR2S2, OR2T1, OR2T10, OR2T11, OR2T12, OR2T2, OR2T27, OR2T29, OR2T3, OR2T33, OR2T34, OR2T35, OR2T4, OR2T5, OR2T6, OR2T7, OR2T8, OR2V1, OR2V2, OR2W1, OR2W3, OR2Y1, OR2Z1

Caption: (A) PE biosynthetic pathway. Sequential acylations by PlsB and PlsC lead to the formation of PA. Subsequently, the CMP moiety is attached by CdsA to form CDP-DG. PssA then catalyzes the replacement of the head group with serine to generate PS, which is lastly decarboxylated by PSD to yield PE. (B) The catalytic mechanism of EcPssA follows a ping-pong reaction, where an initial nucleophilic attack by a histidine residue on the substrate leads to the formation of a covalent phosphatidyl-enzyme intermediate. This intermediate is then subsequently substituted by serine, resulting in the production of PS. G3P, glycerol-3-phosphate; LPA, lysophosphatidic acid; PA, phosphatidic acid; CDP-DG, cytidine diphosphate diacylglycerol; CMP, cytidine monophosphate; PS, phosphatidylserine; PE, phosphatidylethanolamine
Paper: Structural basis for membrane association and catalysis by phosphatidylserine synthase in Escherichia coli. Eunju Lee, et al. Sci Adv. 2024 Dec 20;10(51). PMC11654701, F1
Pathway figure: Biosynthetic pathway of glycerophospholipids in E. coli involving phosphatidylserine synthase (PssA)
